MNXR107042: D-Ribitol-5-phosphate NADP 2-oxidoreductase

Reaction: D-ribitol 5-phosphate + NADP(+) = D-ribulose 5-phosphate + H(+) + NADPH
Mass and charge balanced.
EC numbers: 1.1.1.137 (ribitol-5-phosphate 2-dehydrogenase); 1.1.1.405 (ribitol-5-phosphate 2-dehydrogenase (NADP(+)))

The same reaction in each source database:
- BiGG DR1ORy (D-Ribitol-5-phosphate NADP 2-oxidoreductase): Nicotinamide adenine dinucleotide phosphate + D-ribitol 5-phosphate = H+ + Nicotinamide adenine dinucleotide phosphate - reduced + D-Ribulose 5-phosphate
- BiGG R5P2D: 3 H+ + Nicotinamide adenine dinucleotide phosphate - reduced + D-Ribulose 5-phosphate = Nicotinamide adenine dinucleotide phosphate + D-ribitol 5-phosphate
- BiGG RIBDH_2 (Ribitol-5-phosphate 1-dehydrogenase): Nicotinamide adenine dinucleotide phosphate + D-ribitol 5-phosphate = H+ + Nicotinamide adenine dinucleotide phosphate - reduced + D-Ribulose 5-phosphate
- KEGG R01525 (D-ribitol-5-phosphate:NADP+ 2-oxidoreductase): D-Ribitol 5-phosphate + NADP+ <=> D-Ribulose 5-phosphate + NADPH + H+
- MetaCyc RIBITOL-5-PHOSPHATE-2-DEHYDROGENASE-RXN: D-ribitol 5-phosphate + NADP+ <= D-ribulose 5-phosphate + NADPH + H+
- Rhea 19921: D-ribitol 5-phosphate + NADP(+) = D-ribulose 5-phosphate + NADPH + H(+)
- SABIO-RK 1694: NADP+ + D-Ribitol 5-phosphate = H+ + NADPH + D-Ribulose 5-phosphate
- ModelSEED rxn01113 (D-Ribitol-5-phosphate:NADP+ 2-oxidoreductase; D-ribitol-5-phosphate:NAD(P)+ 2-oxidoreductase; R01525; dehydrogenase, ribitol 5-phosphate; ribitol-5-phosphate 2-dehydrogenase): NADP + Ribitol 5-phosphate = NADPH + H+ + D-Ribulose5-phosphate
